Reaction catalysed:
- dTDP-6-deoxy-alpha-D-allose + NAD(+) = dTDP-4-dehydro-6-deoxy-alpha-D-allose + NADH + H(+)
- dTDP-6-deoxy-alpha-D-allose + NADP(+) = dTDP-4-dehydro-6-deoxy-alpha-D-allose + NADPH + H(+)
Rhea reactions: dTDP-6-deoxy-alpha-D-allose + NAD(+) = dTDP-4-dehydro-6-deoxy-alpha-D-allose + NADH + H(+) (RHEA:36679); dTDP-6-deoxy-alpha-D-allose + NADP(+) = dTDP-4-dehydro-6-deoxy-alpha-D-allose + NADPH + H(+) (RHEA:39883)

Swiss-Prot proteins (2 in 2 organisms):
- Streptomyces bikiniensis: chmD (Q5SFA6)
- Streptomyces sp: gerKI (Q331Q7)

This is EC 1.1.1.364, dTDP-4-dehydro-6-deoxy-alpha-D-gulose 4-ketoreductase.
Other names: dTDP-4-dehydro-6-deoxygulose reductase
Class: Oxidoreductases (EC 1.-.-.-) > Acting on the CH-OH group of donors (EC 1.1.-.-) > With NAD(+) or NADP(+) as acceptor (EC 1.1.1.-)
Comments:
- The enzyme forms an activated deoxy-alpha-D-allose, which is converted to mycinose after attachment to the aglycones of several macrolide antibiotics, including tylosin, chalcomycin, dihydrochalcomycin, and mycinamicin II.
